RHEA:52248: 4 Mn(3+) + O2 + 6 H2O = 4 MnO2 + 12 H(+)

Left side:
- 4 x Mn(3+) [manganese(3+)]: CHEBI:29041; formula Mn, charge 3; SMILES [Mn+3]
- O2 [dioxygen]: CHEBI:15379; formula O2, charge 0; SMILES O=O
- 6 x H2O [water]: CHEBI:15377; formula H2O, charge 0; SMILES O
Right side:
- 4 x MnO2 [manganese dioxide]: CHEBI:136511; formula MnO2, charge 0; SMILES O=[Mn]=O
- 12 x H(+) [hydron]: CHEBI:15378; formula H, charge 1; SMILES [H+]
Reaction SMILES (left to right): [Mn+3].[Mn+3].[Mn+3].[Mn+3].O=O.[H]O[H].[H]O[H].[H]O[H].[H]O[H].[H]O[H].[H]O[H]>>O=[Mn]=O.O=[Mn]=O.O=[Mn]=O.O=[Mn]=O.[H+].[H+].[H+].[H+].[H+].[H+].[H+].[H+].[H+].[H+].[H+].[H+]
Status: approved, chemically balanced.
Cross-references: MetaCyc RXN-11645; KEGG R11882
Comment: RHEA:52248 part of RHEA:52240

Literature: PMID:23124227, PMID:23577125, PMID:12420165, PMID:17359266
